Curated chemical-gene interactions, Comparative Toxicogenomics Database
Organism: Canis lupus familiaris

The compound results in increased phosphorylation of protein:
- MAPK1, MAPK3 (PMID 12639917)

Compound: Sorbitol (MeSH D013012)
